NagC regulon
Escherichia coli str. K-12 substr. MG1655, RegPrecise 3

Biological process: N-acetylglucosamine utilization
Effector: N-acetylglucosamine-6-phosphate
Regulator family: ROK
Regulator locus tag: b0676
Regulog: NagC - Enterobacteriales
Regulator type: Transcription factor
Regulation mode: repressor (activator)
Size: 20 genes in 8 operons
Method: comparative genomics reconstruction; positions are relative to the first gene's start codon

Regulated operons:
- fimB. Site: CATAATTCTCATCATGAAATATG at -763 (score 4.9). Genes: fimB (b4312): type 1 fimbriae regulatory protein FimB.
- nagE. Site: TTTAATTTGCGATACGAATTAAA at -146 (score 5.9). Genes: nagE (b0679): PTS system, N-acetylglucosamine-specific IIABC component.
- glmU-glmS. Site: GTTTATTCATTGATCGAAATAAG at -233 (score 4.8). Genes: glmU (b3730): N-acetylglucosamine-1-phosphate uridyltransferase (EC 2.7.7.23) / Glucosamine-1-phosphate N-acetyltransferase (EC 2.3.1.157); glmS (b3729): Glucosamine--fructose-6-phosphate aminotransferase [isomerizing] (EC 2.6.1.16).
- nagB-nagA-nagC-nagD. Sites: TTTAATTCGTATCGCAAATTAAA at -209 (score 5.9); CTTATTTTATCATTCAAAAAATC at -115 (score 4.6). Genes: nagB (b0678): Glucosamine-6-phosphate deaminase (EC 3.5.99.6); nagA (b0677): N-acetylglucosamine-6-phosphate deacetylase (EC 3.5.1.25); nagC (b0676): N-acetylglucosamine-6P-responsive transcriptional repressor NagC, ROK family; nagD (b0675): Phosphatase NagD predicted to act in N-acetylglucosamine utilization subsystem.
- manX-manY-manZ. Site: ATTTTTTCGATATCTAAAATAAA at -140 (score 5.2). Genes: manX (b1817): PTS system, mannose-specific IIAB component; manY (b1818): PTS system, mannose-specific IIc component; manZ (b1819): PTS system, mannose-specific IID component.
- nanC-nanM. Sites: CATATTTCATGATGAGAATTATG at -715 (score 4.9); AATTATTTATAAAACAAATAGTT at -608 (score 4.3). Genes: nanC (b4311): N-acetylneuraminic acid outer membrane channel protein NanC; nanM (b4310): N-acetylneuraminic acid-induced hypothetical transmembrane protein.
- galP. Site: CTTAATTCACAATAAAAAATAAC at -39 (score 5.2). Genes: galP (b2943): D-galactose transporter.
- chbB-chbC-chbA-chbR-chbF-chbG. Site: CTTAATTATCTTCGCGAATTATT at -230 (score 5.1). Genes: chbB (b1738): PTS system, chitobiose-specific IIB component (EC 2.7.1.69); chbC (b1737): PTS system, chitobiose-specific IIC component (EC 2.7.1.69); chbA (b1736): N,N'-diacetylchitobiose-specific PTS system, EIIA component; chbR (b1735): Chitobiose-specific regulator ChbR, AraC family; chbF (b1734): Chitobiose-specific 6-phospho-beta-glucosidase ChbF (EC 3.2.1.86); chbG (b1733): Cellobiose phosphotransferase system YdjC-like protein.
